Organism: Thermotoga sp. (strain RQ2)

Sub-pathway: L-tryptophan from chorismate
Step 3 of 5: N-(5'-phosphoribosyl)anthranilate isomerase, gene trpF (TRQ2_0809), UniProt B1LA13, EC 5.3.1.24
  N-(5-phospho-beta-D-ribosyl)anthranilate = 1-(2-carboxyphenylamino)-1-deoxy-D-ribulose 5-phosphate [RHEA:21540]
  Evidence for the pathway: by sequence model
Step 5 of 5: Tryptophan synthase alpha chain, gene trpA (TRQ2_0811), UniProt B1LA15, EC 4.2.1.20
  (1S,2R)-1-C-(indol-3-yl)glycerol 3-phosphate + L-serine = D-glyceraldehyde 3-phosphate + L-tryptophan + H2O [RHEA:10532]
  Evidence for the pathway: by sequence model

Pathway: L-tryptophan biosynthesis (amino-acid biosynthesis) in Thermotoga sp. (strain RQ2).
